Reaction: 5,6-Epoxytetraene + H2O <=> Lipoxin B4
KEGG reaction R07032

[Equation]
5,6-Epoxytetraene + H2O <=> Lipoxin B4

[Compounds]
H2O (C00001, H2O)
Lipoxin B4 (C06315, C20H32O5)
5,6-Epoxytetraene (C14815, C20H30O4)

[Substrate-product pairs]
Lipoxin B4 / 5,6-Epoxytetraene (RC01730)

[Pathways]
Arachidonic acid metabolism (map00590)
Metabolic pathways (map01100)

[Enzymes]
(EC 3.3.2.-)
